Relations of Homo sapiens SNORD3F in Comparative Toxicogenomics Database, through Pathway Commons

SNORD3F is affected by aristolochic acid A [PMID 33212167].